Organism: Drosophila melanogaster

Ligands in cell-cell communication lists:
1. DIP-beta: listed by FlyPhoneDB2; other; high rank; annotation
2. DIP-lambda: listed by FlyPhoneDB2; other; high rank; annotation

Receptor: dpr8